MNXR130622: phenylalanine ammonia-lyase

Reaction: 2,6-Difluoro-L-phenylalanine (MNXM165648) = 2,6-Difluoro-trans-cinnamate (MNXM165649) + NH4(+) (MNXM729302)
Not balanced or not checked.
Compounds:
- 2,6-Difluoro-L-phenylalanine (MNXM165648; sabiorkM:26713), C9H9F2NO2, charge 0, SMILES N[C@@H](CC1=C(F)C=CC=C1F)C(=O)O
- 2,6-Difluoro-trans-cinnamate (MNXM165649; sabiorkM:26712)
- NH4(+) (MNXM729302; chebi:28938), H4N, charge 1, SMILES [H][N+]([H])([H])[H]
EC numbers: 4.3.1.24 (phenylalanine ammonia-lyase)

The same reaction in each source database:
- SABIO-RK 11589: 2,6-Difluoro-L-phenylalanine = NH3 + 2,6-Difluoro-trans-cinnamate
